Pathway figure: Proposed DAP12 signaling pathway in macrophages and osteoclasts
Paper: TREM2- and DAP12-Dependent Activation of PI3K Requires DAP10 and Is Inhibited by SHIP1. Qisheng Peng, et al. Sci Signal. ;3(122):ra38-ra38. PMC2900152, F9
Automatic matches of the figure's words to Homo sapiens gene names (unchecked): TREM2, VAV3, GRB2, SYK

Caption: Proposed DAP12 signaling pathway in macrophages and osteoclasts. In response to ligation of TREM2, Src family kinases phosphorylate the ITAM of DAP12 and the YINM motif of DAP10, which form docking sites for the Syk and p85, with the subsequent recruitment of PLC-γ2 and Grb2. This signaling complex then leads to the activation of Akt, ERK1/2, and Vav3. Simultaneously, SHIP1 is recruited to the DAP12 ITAM where it may dislodge or prevent the further recruitment of SH2 domain–containing proteins, including p85 and Syk. This leads to an arrest in the activation of PI3K, ERK, Akt, and VAV3. The absence of SHIP1 enables prolonged signaling in response to the activation of DAP12, which leads to enhanced osteoclastogenesis. Low-avidity ligands of macrophages or bacteria may preferentially recruit SHIP1, whereas high-avidity ligands or receptor cross-linking may induce a strong activation of PI3K and Syk.
